AMP biosynthesis via salvage pathway in Acinetobacter baylyi (strain ATCC 33305 / BD413 / ADP1)

Class: Purine metabolism

Sub-pathway: AMP from ADP
Step 1 of 1: Adenylate kinase, gene adk (ACIAD1105), UniProt Q6FD71, EC 2.7.4.3
  AMP + ATP = 2 ADP [RHEA:12973]
  Location: Cytoplasm
  Function: Catalyzes the reversible transfer of the terminal phosphate group between ATP and AMP. Plays an important role in cellular energy homeostasis and in adenine nucleotide metabolism.
  Evidence for the pathway: by sequence model
